Possible Homo sapiens genes, matched automatically to the figure's text: ATIC, PRKAA1, PRKAA2, PRKAB1, PRKAB2, PRKAG1, PRKAG2, PRKAG3, AKT1, AKT2, AKT3, GSK3B, CREB1, CREB3, CREB5, CREB3L1, CREB3L2, CREB3L3, CREB3L4, CREM, ATF1, ATF2, PRKAR1A, PRKAR1B, PRKAR2A, PRKAR2B, PRKACA, PRKACB, PRKACG, CRTC2, SIK1, SIK2, SIK3

Caption: A model of the role of the AMPK-GSK3β-CREB signaling pathway in gluconeogenesis. PKA, protein kinase A.
Paper: AMP-activated Protein Kinase Activation Increases Phosphorylation of  Glycogen Synthase Kinase 3β and Thereby Reduces cAMP-responsive Element  Transcriptional Activity and Phosphoenolpyruvate Carboxykinase C Gene  Expression in the  Liver. Nanao Horike, et al. J Biol Chem. 2008 Dec 5;283(49):33902-33910. PMC2662216, F9
Pathway figure: The role of the AMPK-GSK3Beta-CREB signaling pathway in  gluconeogenesis
